1-iodo-2,4-dinitrobenzene
Homo sapiens, Comparative Toxicogenomics Database, MeSH C023350

1-iodo-2,4-dinitrobenzene results in increased expression of protein:
- ICAM1, NFE2L2 (PMID 19427879)

1-iodo-2,4-dinitrobenzene results in increased secretion of protein:
- CXCL8 (PMID 19427879)

1-iodo-2,4-dinitrobenzene results in increased phosphorylation of protein:
- MAPK14 (PMID 19427879)
